# RSK group

Organism: Rattus norvegicus
Source: Phospho.ELM

Substrates and sites (1):
- Nos1 (nitric oxide synthase 1): S847 ERKSYKVRFNSVSSYSDSRKS; PMID 16984226
